pheomelanin
Mus musculus, Comparative Toxicogenomics Database, MeSH C018362

Interactions in context:
- DCT gene mutant form results in decreased abundance of pheomelanin (PMID 16584806)
- DCT gene mutant form results in increased abundance of pheomelanin (PMID 16584806)
- TYR gene mutant form results in decreased abundance of pheomelanin (PMID 11277491)
